Pathway: GMP biosynthesis
Organism: Rhodopirellula baltica (strain DSM 10527 / NCIMB 13988 / SH1)

Class: Purine metabolism

Sub-pathway: GMP from XMP (L-Gln route)
Step 1 of 1: GMP synthase [glutamine-hydrolyzing], gene guaA (RB8374), UniProt Q7UFS3, EC 6.3.5.2
  XMP + L-glutamine + ATP + H2O = GMP + L-glutamate + AMP + diphosphate + 2 H(+) [RHEA:11680]
  Evidence for the pathway: by sequence model
